Organism: Francisella tularensis subsp. tularensis (strain WY96-3418)

Member: tRNA-cytidine(32) 2-sulfurtransferase 1, gene ttcA1 (FTW_0951), UniProt A4IXY7, EC 2.8.1.-
  cytidine(32) in tRNA + S-sulfanyl-L-cysteinyl-[cysteine desulfurase] + AH2 + ATP => 2-thiocytidine(32) in tRNA + L-cysteinyl-[cysteine desulfurase] + A + AMP + diphosphate + H(+) [RHEA:57048]
  Cofactors: Mg(2+), [4Fe-4S] cluster
  Location: Cytoplasm
  Function: Catalyzes the ATP-dependent 2-thiolation of cytidine in position 32 of tRNA, to form 2-thiocytidine (s(2)C32). The sulfur atoms are provided by the cysteine/cysteine desulfurase (IscS) system.
  Evidence for the pathway: by sequence model
Member: tRNA-cytidine(32) 2-sulfurtransferase 2, gene ttcA2 (FTW_1235), UniProt A4IYL5, EC 2.8.1.-
  cytidine(32) in tRNA + S-sulfanyl-L-cysteinyl-[cysteine desulfurase] + AH2 + ATP => 2-thiocytidine(32) in tRNA + L-cysteinyl-[cysteine desulfurase] + A + AMP + diphosphate + H(+) [RHEA:57048]
  Cofactors: Mg(2+), [4Fe-4S] cluster
  Location: Cytoplasm
  Function: Catalyzes the ATP-dependent 2-thiolation of cytidine in position 32 of tRNA, to form 2-thiocytidine (s(2)C32). The sulfur atoms are provided by the cysteine/cysteine desulfurase (IscS) system.
  Evidence for the pathway: by sequence model

Pathway: tRNA modification in Francisella tularensis subsp. tularensis (strain WY96-3418).
